prostaglandin E2(1-)
Type: small molecule
Organism: Homo sapiens
Identifier: CHEBI:606564

Curated causal relations that act on it:
- PTGES2 (Prostaglandin E synthase 2) up-regulates the quantity of prostaglandin E2(1-) (small molecule) by chemical modification.
  Evidence (PMID 10922363; in vitro): Importantly, this enzyme is capable of converting COX-1-, but not COX-2-, derived PGH2 to PGE2 efficiently.
- PTGS2 (Prostaglandin G/H synthase 2) up-regulates the quantity of prostaglandin E2(1-) (small molecule) by chemical modification.
  Evidence (PMID 16540375; Homo sapiens): Arachidonic acid is transformed into PGE2 via cyclooxygenase (COX) enzymes and terminal prostaglandin E synthases (PGES)
- prostaglandin H2(1-) (small molecule) up-regulates the quantity of prostaglandin E2(1-) (small molecule) as its precursor.
  Evidence (PMID 10922363; in vitro): Importantly, this enzyme is capable of converting COX-1-, but not COX-2-, derived PGH2 to PGE2 efficiently.